Inositol transporters
Signed pathway graph from Reactome. Organism: Homo sapiens.
Genes (3): SLC2A13, SLC5A11, SLC5A3

- SLC2A13 activates or gives rise to (+) Inositol
- SLC5A11 activates or gives rise to (+) Na+
- SLC5A3 activates or gives rise to (+) Na+
- H+ activates or gives rise to (+) H+; Inositol
- Inositol activates or gives rise to (+) H+; Inositol; Na+
- Na+ activates or gives rise to (+) Inositol; Na+